Organism: Clostridium perfringens (strain SM101 / Type A)

Sub-pathway: D-fructose 6-phosphate from N-acetylneuraminate
Step 1 of 5: N-acetylneuraminate lyase, gene nanA (CPR_0175), UniProt Q0SWI8, EC 4.1.3.3
  aceneuramate = aldehydo-N-acetyl-D-mannosamine + pyruvate [RHEA:23296]
  Location: Cytoplasm
  Function: Catalyzes the reversible aldol cleavage of N-acetylneuraminic acid (sialic acid; Neu5Ac) to form pyruvate and N-acetylmannosamine (ManNAc) via a Schiff base intermediate.
  Evidence for the pathway: by sequence model
Step 3 of 5: N-acetylmannosamine-6-phosphate 2-epimerase, gene nanE (CPR_0174), UniProt Q0SWI9, EC 5.1.3.9
  an N-acyl-D-mannosamine 6-phosphate => an N-acyl-D-glucosamine 6-phosphate [RHEA:23932]
  aldehydo-N-acetyl-D-mannosamine 6-phosphate => N-acetyl-D-glucosamine 6-phosphate [RHEA:25257]
  Function: Epimerase involved in the degradation of sialic acid. Converts N-acetylmannosamine-6-phosphate (ManNAc-6-P) to N-acetylglucosamine-6-phosphate (GlcNAc-6-P).
  Evidence for the pathway: by sequence model
Step 5 of 5: Glucosamine-6-phosphate deaminase, gene nagB (CPR_2431), UniProt Q0SQB4, EC 3.5.99.6
  alpha-D-glucosamine 6-phosphate + H2O = beta-D-fructose 6-phosphate + NH4(+) [RHEA:12172]
  Function: Catalyzes the reversible isomerization-deamination of glucosamine 6-phosphate (GlcN6P) to form fructose 6-phosphate (Fru6P) and ammonium ion.
  Evidence for the pathway: by sequence model

Pathway: N-acetylneuraminate degradation (amino-sugar metabolism) in Clostridium perfringens (strain SM101 / Type A).
